The Membrane-permeabilizing Peptide, Atticin (Atticin) Family (TC 1.C.115)
============================================================

Transporter Classification Database family. Class 1: Channels/Pores; subclass 1.C: Pore-Forming Toxins (Proteins and Peptides).

Insects protect themselves against bacterial infection by secreting a battery of antimicrobial peptides into the hemolymph. The chemical synthesis and preliminary mechanistic investigation of diptericin, an 82 residue glycopeptide that contains regions similar to two different types of antibacterial peptides has been achieved (Winans et al. 1999).The full-length polypeptide was active in growth inhibition assays with an IC50 of approximately 250 nM, a concentration similar to that found in the insect hemolymph. Biological analysis of diptericin fragments indicated that the main determinant of antibacterial activity lay in the C-terminal region that is similar to the attacin peptides, although the N-terminal segment, related to the proline-rich family of antibacterial peptides, augmented that activity by 100-fold. Activity was glycosylation independent. Circular dichroism of unglycosylated diptericin indicated that the peptide lacked structure both in plain buffer and in the presence of liposomes. Diptericin increased the permeability of the outer and inner membranes of Escherichia coli D22 cells (Winans et al. 1999).